Organism: Homo sapiens
Assembly: Heteropentamer

Components:
- GABRG2 (Gamma-aminobutyric acid receptor subunit gamma-2, UniProt P18507), 1 copy
- GABRB2 (Gamma-aminobutyric acid receptor subunit beta-2, UniProt P47870), 2 copies
- GABRA6 (Gamma-aminobutyric acid receptor subunit alpha-6, UniProt Q16445), 2 copies

Ligands: Gamma-aminobutyric acid (CHEBI:16865).; Benzodiazepines (CHEBI:22720); ineffective without the presence of GABA.
Disease: Implicated in a variety of neurological and neuropsychiatric disorders resulting from the dysregulation of GABAergic synapses, including epilepsy, eating disorders, autism and bipolar disorders.
Rhea reactions: RHEA:29823
ChEMBL targets: CHEMBL2111370
Evidence: biological system reconstruction evidence based on paralogy evidence used in manual assertion (ECO:0005546)
References: PMID 30447328, PMID 33234346, PMID 35355020, PMID 9014148

Complex: GABA-A receptor alpha6-beta2-gamma2
Complex Portal accession: CPX-8581
Also called: Gamma-aminobutyric acid (GABA-A) receptor; GABA-A alpha6/beta2/gamma2 receptor; GABRA6/GABRB2/GABRG2 receptor; GABA-A (a6-b2-g2) receptor

Ligand-gated chloride channel which acts as the main driver of fast inhibitory neurotransmission in the nervous system. GABA (CHEBI:16865), the major inhibitory neurotransmitter in the vertebrate brain, mediates neuronal inhibition by binding to the GABA/benzodiazepine receptor and opening a chloride ion-selective pore. GABA-A receptor assemble in specific combinations of receptor subunits from a pool of nineteen in a cell-type specific manner, giving rise to receptors with distinct distributions and functions in both physiological and disease states. Their many allosteric sites, which bind compounds with anticonvulsant, anti-anxiety, analgesic, sedative and anaesthetic properties make GABA-A receptors attractive drug targets.

Properties: Most GABAA receptors contain one type of alpha and beta subunit, and a single gamma polypeptide in a ratio of 2:2:1; GABA-A receptor, alpha-6/beta-2/gamma-2 (a6b2g2) assembly is thought to contain 2 x a6, 2 x b2 and 1 x g2 subunits, arranged around a central chloride ion channel in a symmetrical fashion. Neurotransmitter binding site is typically at the extracellular interface between two neighboring subunits, where the principal face (+) is made up of three loops (A, B, and C), and the complementary face (-) of three beta-strands and one loop (D, E, F, or G). Binding sites for GABA and benzodiazepine are thought to be at the b2+/a6- and a6+/g2- at the principal and complementary interfaces, respectively. Receptor components comprise an extracellular domain (ECD) rich in beta-sheets, a transmembrane domain (TMD) consisting of four alpha helices, and two intracellular, unstructured loops; a short M1–2 and a longer M3–4 loop, connecting the alpha-helices. The ECDs harbor the sites for the natural agonist GABA and drugs, such as benzodiazepines, while the TMD hosts the binding site for allosteric modulators such as endogenous neurosteroids.

Gene Ontology: GABA-gated chloride ion channel activity (GO:0022851); GABA receptor complex (GO:1902711); chloride channel complex (GO:0034707); extrasynaptic signaling via GABA (GO:0160001)